PLD1 (phospholipase D1, phosphatidylcholine-specific)
Signalling relations curated in SPIKE. Organism: Homo sapiens.

- Upstream: RHOA activates (+) PLD1 by physical interaction [Cai 2001, PMID 11311142] [Genth 2003, PMID 12593858]
- Upstream: PRKCA activates (+) PLD1 by phosphorylation [Han 2002, PMID 12429840]
- Upstream: VDR activates (+) PLD1 by transcription regulation [Kikuchi 2007, PMID 17433303]
- Upstream: VitD3-VDR-RXRA activates (+) PLD1 by transcription regulation [Kikuchi 2007, PMID 17433303]
- Downstream: PLD1 activates (+) PA [Wang 2006, PMID 16574237]
- Interacts with: STXBP1 [PMID 14744865]; CAV1 [PMID 12429840]; PKN3 [PMID 11259428]; CFL1 [PMID 17853892]